MNXR203826: reaction in the MetaNetX namespace

Reaction: (2S,3R,4S)-5-(methoxycarbonyl)-4-[(1S)-2,3,4,9-tetrahydro-1H-beta-carbolin-2-ium-6-ol-1-ylmethyl]-3-vinyl-3,4-dihydro-2H-pyran-2-yl beta-D-glucopyranoside (MNXM1412842) + H2O (WATER) = serotonin (MNXM357) + secologanin (MNXM823)
Mass and charge balanced.

The same reaction in each source database:
- Rhea 83987: secologanin + serotonin = (2S,3R,4S)-5-(methoxycarbonyl)-4-[(1S)-2,3,4,9-tetrahydro-1H-beta-carbolin-2-ium-6-ol-1-ylmethyl]-3-vinyl-3,4-dihydro-2H-pyran-2-yl beta-D-glucopyranoside + H2O
